RHEA:34795: phosphoribosyl 1,2-cyclic phosphate phosphodiesterase

Enzyme classification: EC 3.1.4.55, phosphoribosyl 1,2-cyclic phosphate phosphodiesterase
Equation: alpha-D-ribose 1,2-cyclic phosphate 5-phosphate + H2O = alpha-D-ribose 1,5-bisphosphate + H(+)
Left side:
- alpha-D-ribose 1,2-cyclic phosphate 5-phosphate [5-phosphonato-α-D-ribose cyclic-1,2-phosphate(3−)]: CHEBI:68687; formula C5H7O10P2, charge -3; SMILES O=P([O-])([O-])OC[C@H]1O[C@@H]2OP(=O)([O-])O[C@@H]2[C@@H]1O
- H2O [water]: CHEBI:15377; formula H2O, charge 0; SMILES O
Right side:
- alpha-D-ribose 1,5-bisphosphate [α-D-ribose 1,5-bisphosphate(4−)]: CHEBI:68688; formula C5H8O11P2, charge -4; SMILES O=P([O-])([O-])OC[C@H]1O[C@H](OP(=O)([O-])[O-])[C@H](O)[C@@H]1O
- H(+) [hydron]: CHEBI:15378; formula H, charge 1; SMILES [H+]
Reaction SMILES (left to right): O=P([O-])([O-])OC[C@H]1O[C@@H]2OP(=O)([O-])O[C@@H]2[C@@H]1O.[H]O[H]>>O=P([O-])([O-])OC[C@H]1O[C@H](OP(=O)([O-])[O-])[C@H](O)[C@@H]1O.[H+]
Status: approved, chemically balanced.
Gene Ontology function: GO:0103043 phosphoribosyl 1,2-cyclic phosphate phosphodiesterase activity
Cross-references: MetaCyc RXN0-6710

Enzymes curated in Swiss-Prot (1 proteins, 1 organisms):
- Escherichia coli (strain K12): phnP, Phosphoribosyl 1,2-cyclic phosphate phosphodiesterase (P16692; experimental; PMID:21341651)

Literature: PMID:21341651, PMID:21830807, PMID:19366688
